6,6'-Bissulfo-sialyl Lewis x
KEGG glycan G13342
Also called: (Gal)1 (GlcNAc)1 (LFuc)1 (Neu5Ac)1 (S)2

## Properties
- Mass: 980.9
- Composition: (Gal)1 (GlcNAc)1 (LFuc)1 (Neu5Ac)1 (S)2

## Classification
- Blood groups and carbohydrate antigens [br08110.html] > Lewis blood group
- Glycan epitopes [br08111.html]
